Organism: Streptococcus pyogenes serotype M18 (strain MGAS8232)

Sub-pathway: UMP from uracil
Step 1 of 1: Uracil phosphoribosyltransferase, gene upp (spyM18_0443), UniProt P67402, EC 2.4.2.9
  UMP + diphosphate = 5-phospho-alpha-D-ribose 1-diphosphate + uracil [RHEA:13017]
  Cofactors: Mg(2+)
  Regulation: Allosterically activated by GTP.
  Function: Catalyzes the conversion of uracil and 5-phospho-alpha-D-ribose 1-diphosphate (PRPP) to UMP and diphosphate.
  Evidence for the pathway: by sequence model

Sub-pathway: UMP from uridine
Step 1 of 1: Uridine kinase, gene udk (spyM18_1380), UniProt Q8P0F8, EC 2.7.1.48
  uridine + ATP = UMP + ADP + H(+) [RHEA:16825]
  cytidine + ATP = CMP + ADP + H(+) [RHEA:24674]
  Location: Cytoplasm
  Evidence for the pathway: by sequence model

Pathway: UMP biosynthesis via salvage pathway (pyrimidine metabolism) in Streptococcus pyogenes serotype M18 (strain MGAS8232).
